Curated chemical-gene interactions, Comparative Toxicogenomics Database
Organism: Mus musculus

Interactions in context:
- 2-(1,3-benzodioxol-5-yl)-N-(5-methyl-4-(1-(2-methylbenzoyl)-2,3-dihydroindol-5-yl)-1,3-thiazol-2-yl)acetamide inhibits the reaction [the compound inhibits the reaction [Oxygen results in increased expression of BAX protein]] (PMID 39110510)
- the compound inhibits the reaction [Oxygen results in increased expression of BAX protein] (PMID 39110510)
- 2-(1,3-benzodioxol-5-yl)-N-(5-methyl-4-(1-(2-methylbenzoyl)-2,3-dihydroindol-5-yl)-1,3-thiazol-2-yl)acetamide inhibits the reaction [the compound inhibits the reaction [Oxygen results in decreased expression of BCL2 protein]] (PMID 39110510)
- the compound inhibits the reaction [Oxygen results in decreased expression of BCL2 protein] (PMID 39110510)
- 2-(1,3-benzodioxol-5-yl)-N-(5-methyl-4-(1-(2-methylbenzoyl)-2,3-dihydroindol-5-yl)-1,3-thiazol-2-yl)acetamide inhibits the reaction [the compound inhibits the reaction [Oxygen results in increased cleavage of CASP3 protein]] (PMID 39110510)
- the compound inhibits the reaction [Oxygen results in increased cleavage of CASP3 protein] (PMID 39110510)
- 2-(1,3-benzodioxol-5-yl)-N-(5-methyl-4-(1-(2-methylbenzoyl)-2,3-dihydroindol-5-yl)-1,3-thiazol-2-yl)acetamide inhibits the reaction [the compound inhibits the reaction [Oxygen results in increased expression of FTH1 protein]] (PMID 39110510)
- the compound inhibits the reaction [Oxygen results in decreased expression of FTH1 protein] (PMID 39110510)
- 2-(1,3-benzodioxol-5-yl)-N-(5-methyl-4-(1-(2-methylbenzoyl)-2,3-dihydroindol-5-yl)-1,3-thiazol-2-yl)acetamide inhibits the reaction [the compound inhibits the reaction [Oxygen results in increased expression of GPX4 protein]] (PMID 39110510)
- the compound inhibits the reaction [Oxygen results in decreased expression of GPX4 protein] (PMID 39110510)
- the compound inhibits the reaction [Oxygen results in decreased expression of HMOX1 protein] (PMID 39110510)
- 2-(1,3-benzodioxol-5-yl)-N-(5-methyl-4-(1-(2-methylbenzoyl)-2,3-dihydroindol-5-yl)-1,3-thiazol-2-yl)acetamide inhibits the reaction [the compound inhibits the reaction [Oxygen results in increased secretion of IL18 protein]] (PMID 39110510)
- the compound inhibits the reaction [Oxygen results in increased secretion of IL18 protein] (PMID 39110510)
- 2-(1,3-benzodioxol-5-yl)-N-(5-methyl-4-(1-(2-methylbenzoyl)-2,3-dihydroindol-5-yl)-1,3-thiazol-2-yl)acetamide inhibits the reaction [the compound inhibits the reaction [Oxygen results in increased secretion of IL1B protein]] (PMID 39110510)
- the compound inhibits the reaction [Oxygen results in increased secretion of IL1B protein] (PMID 39110510)
- the compound inhibits the reaction [[Cisplatin co-treated with TNF protein] results in increased phosphorylation of JUN protein] (PMID 23103562)
- the compound inhibits the reaction [Oxygen results in decreased expression of NFE2L2 protein] (PMID 39110510)
- 2-(1,3-benzodioxol-5-yl)-N-(5-methyl-4-(1-(2-methylbenzoyl)-2,3-dihydroindol-5-yl)-1,3-thiazol-2-yl)acetamide inhibits the reaction [the compound inhibits the reaction [Oxygen results in increased expression of SLC7A11 protein]] (PMID 39110510)
- the compound inhibits the reaction [Oxygen results in decreased expression of SLC7A11 protein] (PMID 39110510)
- 2-(1,3-benzodioxol-5-yl)-N-(5-methyl-4-(1-(2-methylbenzoyl)-2,3-dihydroindol-5-yl)-1,3-thiazol-2-yl)acetamide inhibits the reaction [the compound inhibits the reaction [Oxygen results in decreased expression of TFRC protein]] (PMID 39110510)
- the compound inhibits the reaction [Oxygen results in increased expression of TFRC protein] (PMID 39110510)
- 2-(1,3-benzodioxol-5-yl)-N-(5-methyl-4-(1-(2-methylbenzoyl)-2,3-dihydroindol-5-yl)-1,3-thiazol-2-yl)acetamide inhibits the reaction [the compound inhibits the reaction [Oxygen results in increased secretion of TNF protein]] (PMID 39110510)
- the compound inhibits the reaction [Oxygen results in increased secretion of TNF protein] (PMID 39110510)

Effects on cell and tissue processes:
- the compound promotes the reaction [TNF protein promotes the reaction [Cisplatin results in increased apoptotic process]], in Kidney Tubules, Proximal, Cells, Cultured (PMID 23103562)
- the compound inhibits the reaction [[Cisplatin affects creatinine metabolic process] which results in increased abundance of Creatinine], in Serum (PMID 37057715)
- the compound inhibits the reaction [Oxygen results in increased positive regulation of acute inflammatory response], in Lung, Epithelial Cells, Cell Line (PMID 39110510)
- 2-(1,3-benzodioxol-5-yl)-N-(5-methyl-4-(1-(2-methylbenzoyl)-2,3-dihydroindol-5-yl)-1,3-thiazol-2-yl)acetamide inhibits the reaction [the compound inhibits the reaction [Oxygen results in increased positive regulation of apoptotic process]], in Lung, Epithelial Cells, Cell Line (PMID 39110510)
- the compound inhibits the reaction [Oxygen results in increased positive regulation of apoptotic process], in Lung (PMID 39110510)
- the compound inhibits the reaction [Oxygen results in increased positive regulation of ferroptosis], in Lung (PMID 39110510)
- the compound inhibits the reaction [Oxygen results in increased positive regulation of macrophage chemotaxis], in Lung, Macrophages (PMID 39110510)
- the compound inhibits the reaction [Oxygen results in increased positive regulation of neutrophil extravasation], in Lung, Neutrophils (PMID 39110510)

Compound: wedelolactone (MeSH C051122)
